Organism: Homo sapiens

Regulation collected from pathway and interaction resources:
AR (Androgen receptor) regulates transcription of [this gene product] [HTRIdb; PMID 20610535]
Binding partners, no direction known: GABARAPL1 [HuRI, IntAct; PMID 32296183]; GABARAPL2 [HuRI, IntAct; PMID 32296183]; TXN2 [HuRI, IntAct; PMID 25416956, 31515488]

Intercellular roles and location: intracellular, transmembrane

Target: SCYL3
Identifier: Q8IZE3
Protein name: Protein-associating with the carboxyl-terminal domain of ezrin